Category: Peritubular cells
Organism: Homo sapiens
Source: UniProt tissue, tissue

Members (4):
1. RHOXF1, RHOXF2, RHOXF2B, SPMIP5